Compound: CMP-3-deoxy-D-manno-octulosonate
KEGG compound C04121
Also called: CMP-KDO; CMP-beta-KDO

## Properties
- Formula: C17H26N3O15P
- Exact mass: 543.1102
- Mol weight: 543.37

## Reactions
- CTP + 3-Deoxy-D-manno-octulosonate <=> Diphosphate + CMP-3-deoxy-D-manno-octulosonate (R03351, EC 2.7.7.38)
- 2,3,2'3'-Tetrakis(3-hydroxytetradecanoyl)-D-glucosaminyl-1,6-beta-D-glucosamine 1,4'-bisphosphate + CMP-3-deoxy-D-manno-octulosonate <=> 3-Deoxy-D-manno-octulosonyl-lipid IV(A) + CMP (R04658, EC 2.4.99.12)
- 3-Deoxy-D-manno-octulosonyl-lipid IV(A) + CMP-3-deoxy-D-manno-octulosonate <=> KDO2-lipid IVA + CMP (R05074, EC 2.4.99.13)
- 3-Deoxy-D-manno-octulosonyl-lipid IV(A) + CMP-3-deoxy-D-manno-octulosonate <=> Di[3-deoxy-D-manno-octulosonyl]-lipid IV(A) + CMP (R06285, EC 2.4.99.13)
- KDO2-lipid IVA + CMP-3-deoxy-D-manno-octulosonate <=> alpha-Kdo-(2->8)-alpha-Kdo-(2->4)-alpha-Kdo-(2->6)-lipid IVA + CMP (R09763, EC 2.4.99.14)
- Di[3-deoxy-D-manno-octulosonyl]-lipid IV(A) + CMP-3-deoxy-D-manno-octulosonate <=> alpha-Kdo-(2->8)-alpha-Kdo-(2->4)-alpha-Kdo-(2->6)-lipid IVA + CMP (R09764, EC 2.4.99.14)
- alpha-Kdo-(2->8)-alpha-Kdo-(2->4)-alpha-Kdo-(2->6)-lipid IVA + CMP-3-deoxy-D-manno-octulosonate <=> alpha-Kdo-(2->8)-[alpha-Kdo-(2->4)]-alpha-Kdo-(2->4)-alpha-Kdo-(2->6)-lipid IVA + CMP (R09765, EC 2.4.99.15)
- alpha-Kdo-(2->8)-alpha-Kdo-(2->4)-alpha-Kdo-(2->6)-lipid IVA + CMP-3-deoxy-D-manno-octulosonate <=> alpha-Kdo-(2->8)-[alpha-Kdo-(2->4)]-alpha-Kdo-(2->4)-alpha-Kdo-(2->6)-lipid IVA + CMP (R09766, EC 2.4.99.15)

## Pathways
- Lipopolysaccharide biosynthesis (map00540)
- O-Antigen nucleotide sugar biosynthesis (map00541)
- Metabolic pathways (map01100)
- Biosynthesis of nucleotide sugars (map01250)

## Modules
- CMP-KDO biosynthesis, ribulose-5P => CMP-KDO (M00063)

## Classification
- Nucleotide sugars [br08020.html] > Monosaccharides vs nucleotides

## Cross-references
- PubChem: 6808
- ChEBI: 86284
- PDB-CCD: CMK[PDBj]
- J-GLOBAL: J2.746.452A
